# NDN (necdin, MAGE family member)

Organism: Homo sapiens
Source: OmniPath curated transcription factor targets

Targets, with the resources that list them (1):
- MYC (MYC proto-oncogene, bHLH transcription factor): CollecTRI, Pavlidis2021, SIGNOR; PMID 24349431, 26384308
